Reaction class: C6a-C8y:O6a+*-*+C8y:C2b+O6a-C8x+O1a; C6a-C8y:O6a+*-*+C8y:C2b+O6a-C8x+O1a
KEGG reaction class RC00388 (atom-type changes at the reaction centre, the different atoms and the matched atoms)

Substrate-product pairs:
* 4-Fluorocatechol / 3-Fluoro-cis,cis-muconate
* 4-Chlorocatechol / 3-Chloro-cis,cis-muconate
* Caffeate / 3-(2-Carboxyethenyl)-cis,cis-muconate
* 4-Sulfocatechol / 3-Sulfomuconate
* 3-Methyl-cis,cis-hexadienedioate / 4-Methylcatechol
* 3,4-Dihydroxybenzoate / 3-Carboxy-cis,cis-muconate
* Catechol / cis,cis-Muconate
* Benzene-1,2,4-triol / 3-Hydroxy-cis,cis-muconate

Reactions:
* 4-Fluorocatechol + Oxygen <=> 3-Fluoro-cis,cis-muconate (R08115)
* 4-Chlorocatechol + Oxygen <=> 3-Chloro-cis,cis-muconate (R04258)
* Caffeate + Oxygen <=> 3-(2-Carboxyethenyl)-cis,cis-muconate (R03365)
* 4-Sulfocatechol + Oxygen <=> 3-Sulfomuconate (R05278)
* 4-Methylcatechol + Oxygen <=> 3-Methyl-cis,cis-hexadienedioate (R05299)
* 3,4-Dihydroxybenzoate + Oxygen <=> 3-Carboxy-cis,cis-muconate (R01631)
* Catechol + Oxygen <=> cis,cis-Muconate (R00817)
* Benzene-1,2,4-triol + Oxygen <=> 3-Hydroxy-cis,cis-muconate (R04061)

Pathways:
* Chlorocyclohexane and chlorobenzene degradation (rn00361)
* Benzoate degradation (rn00362)
* Fluorobenzoate degradation (rn00364)
* Toluene degradation (rn00623)
* Polycyclic aromatic hydrocarbon degradation (rn00624)
* Aminobenzoate degradation (rn00627)
* Phenylpropanoid biosynthesis (rn00940)
* Metabolic pathways (rn01100)
* Microbial metabolism in diverse environments (rn01120)
* Degradation of aromatic compounds (rn01220)

Orthologs:
* protocatechuate 3,4-dioxygenase, alpha subunit [EC:1.13.11.3] (K00448)
* protocatechuate 3,4-dioxygenase, beta subunit [EC:1.13.11.3] (K00449)
* catechol 1,2-dioxygenase [EC:1.13.11.1] (K03381)
* hydroxyquinol 1,2-dioxygenase [EC:1.13.11.37] (K04098)
